EC 2.4.1.8: maltose phosphorylase (BRENDA) (part 2 of 2)
Reaction: maltose + phosphate = D-glucose + beta-D-glucose 1-phosphate

Localisation:
- soluble (most of activity in culture supernantant); Bacillus sp. (in: Bacteria) [Inoue 2002, Inoue 2001]

Source tissue:
- commercial preparation; Enterococcus hirae [Kino 2007]
- culture supernatant; Bacillus sp. (in: Bacteria) [Inoue 2002, Inoue 2001]

Variants:
- Replacing maltose hydrolysis with phosphorolysis, by co-expression of the maltose phosphorylase with MAL11 maltose-transporter gene and Lactococcus lactis beta-phosphoglucomutase, in a Saccharomyces cerevisiae straain IMK289, a maltose transporter and maltase knockout strain, increases the anaerobic biomass yield on maltose in anaerobic maltose-limited chemostat cultures by 26%, thus demonstrating the potential of phosphorolysis to improve the free-energy conservation of disaccharide metabolism in industrial microorganisms, phenotype, overview; Fructilactobacillus sanfranciscensis [de Kok 2011]
- design and construction of an in vitro synthetic enzymatic reaction module comprised of beta-phosphoglucomutase (beta-PGM or MP) from Pyrococcus horikoshii strain OT3, and polyphosphate glucokinase (PPGK) from Thermobifida fusca for the stoichiometric conversion of each maltose molecule to two glucose 6-phosphate (G6P) molecules, and further construction of two in vitro synthetic biosystems to produce bioelectricity and fructose 1,6-diphosphate (FDP), respectively, methods and method evaluation, detailed overview; Bacillus subtilis [Li 2022]
- development of a conductometric specific phosphate biosensor based on tri-layer maltose phosphorylase composite films, recombinant enzyme from Escherichia coli is immobilized on a planar interdigitated electrode by cross-linking with saturated glutaraldehyde vapour in the presence of bovine serum albumin, method development and evaluation, overview; Escherichia coli [Zhang 2008]
- enzymatic synthesis of alpha-anomer-selective D-glucosides using maltose phosphorylase; Enterococcus hirae [Kino 2007]
- the (alpha/alpha)6-barrel loop 3 is a target for specificity engineering to achieve formation of trehalose and kojibiose by the enzyme in yields superior of maltose by reverse phosphorolysis with (alpha1, alpha1)- and alpha-(1,2)-regioselectivity, respectively. Substitution of LaMP His413-Glu421, His413-Ile418 and His413-Glu415 from loop 3, that include His413 and Glu415 presumably recognising the alpha-anomeric O-1 group of the glucose moiety at subsite 11, by corresponding segments from Ser426-Ala431 in trehalose phosphorylase and Thr419-Phe427 in kojibiose phosphorylase, thus confers LaMP with phosphorolytic activity towards trehalose and kojibiose, respectively. Substrate specificity of LaMP loop 3 variants in phosphorolysis, overview; Lactobacillus acidophilus [Nakai 2010]
- E487A (mutant loses both the phosphorolytic and the synthetic activity); Paenibacillus sp. [Hidaka 2005]
- E487Q (mutant loses the phosphorolytic activity, but retains the synthetic activity (13% of the activity of wild-type MapA)); Paenibacillus sp. [Hidaka 2005]
- S634V (mutant loses both the phosphorolytic and the synthetic activity); Paenibacillus sp. [Hidaka 2005]
- S635V (mutant loses both the phosphorolytic and the synthetic activity); Paenibacillus sp. [Hidaka 2005]
- Y351F (mutant loses both the phosphorolytic and the synthetic activity); Paenibacillus sp. [Hidaka 2005]

Subunits:
- homology modelling; Lactobacillus acidophilus [Nakai 2009]
- sequence compariosn with GH65 trehalose phosphorylase and kojibiose phosphorylase, and homology modelling, overview; Lactobacillus acidophilus [Nakai 2010]
- x * 88000, deduced from gene sequence; Bacillus sp. (in: Bacteria) [Inoue 2002]
- x * 88000, recombinant His-tagged enzyme, SDS-PAGE; Lactobacillus acidophilus [Nakai 2009]
- x * 90000, SDS-PAGE; Propionibacterium freudenreichii [Aisaka 1996]
- x * 90660, sequence calculation, x * 90000, recombinant His6-tagged Bsel2056, SDS-PAGE; Salisediminibacterium selenitireducens [Nihira 2012]
- dimer (2 * 80000, SDS-PAGE); Levilactobacillus brevis [Kamogawa 1973]
- dimer (2 * 87748, calculated from sequence); Paenibacillus sp. [Hidaka 2005]
- dimer (2 * 90000, SDS-PAGE); Paenibacillus sp. [Hidaka 2005]
- dimer (2 x 86000, SDS-PAGE); Levilactobacillus brevis [Huwel 1997, Huewel 1996]
- dimer (2 x 88500, SDS-PAGE); Bacillus sp. (in: Bacteria) [Inoue 2001]
- homodimer (1 * 90000, SDS-PAGE); Bacillus sp. AHU2001 [Gao 2019]

Molecular weight:
- 150000 Da (gel filtration); Levilactobacillus brevis [Kamogawa 1973]
- 170000 Da (gel filtration); Bacillus sp. (in: Bacteria) [Inoue 2001]
- 180000 Da (gel filtration); Paenibacillus sp. [Hidaka 2005]
- 193000 Da (gel filtration); Bacillus sp. AHU2001 [Gao 2019]
- 196000 Da (gel filtration); Levilactobacillus brevis [Huwel 1997, Huewel 1996]
- 240000 Da (gel filtration); Propionibacterium freudenreichii [Aisaka 1996]
- 80000 Da (2 * 80000, SDS-PAGE); Levilactobacillus brevis [Kamogawa 1973]
- 87748 Da (2 * 87748, calculated from sequence); Paenibacillus sp. [Hidaka 2005]
- 88000 Da (x * 88000, deduced from gene sequence); Bacillus sp. (in: Bacteria) [Inoue 2002]
- 88000 Da (x * 88000, recombinant His-tagged enzyme, SDS-PAGE); Lactobacillus acidophilus [Nakai 2009]
- 89000 Da (SDS-PAGE); Emticicia oligotrophica [Awad 2016]
- 90000 Da (2 * 90000, SDS-PAGE); Paenibacillus sp. [Hidaka 2005]
- 90000 Da (SDS-PAGE); Bacillus sp. AHU2001 [Gao 2019]
- 90000 Da (x * 90000, SDS-PAGE); Propionibacterium freudenreichii [Aisaka 1996]
- 90000 Da (x * 90660, sequence calculation, x * 90000, recombinant His6-tagged Bsel2056, SDS-PAGE); Salisediminibacterium selenitireducens [Nihira 2012]
- 90660 Da (x * 90660, sequence calculation, x * 90000, recombinant His6-tagged Bsel2056, SDS-PAGE); Salisediminibacterium selenitireducens [Nihira 2012]

pH optimum:
- the enzyme activity is strongly affected by the buffer solution pH, overview; Escherichia coli [Zhang 2008]
- 5.4; Levilactobacillus brevis [Kamogawa 1973]
- 5.5 (reverse reaction); Salisediminibacterium selenitireducens [Nihira 2012]
- 6 (assay at); Enterococcus hirae [Kino 2007]
- 6 (assay at, biosensor); Escherichia coli [Zhang 2008]
- 6 (glycosynthesis); Paenibacillus sp. [Hidaka 2005]
- 6-7; Bacillus sp. (in: Bacteria) [Inoue 2001]
- 6-7.5; Propionibacterium freudenreichii [Aisaka 1996]
- 6.2 (phosphorolysis); Lactobacillus acidophilus [Nakai 2010]
- 6.2 (recombinant His-tagged MalP); Lactobacillus acidophilus [Nakai 2009]
- 6.5; Levilactobacillus brevis, Neisseria meningitidis [Huwel 1997, Doudoroff 1961]
- 6.5 (phosphorolysis); Salisediminibacterium selenitireducens [Nihira 2012]
- 6.6 (assay at); Fructilactobacillus sanfranciscensis [de Kok 2011]
- 7; Emticicia oligotrophica [Awad 2016]
- 7 (assay at); Bacillus subtilis [Li 2022]
- 7-7.5 (phosphorolysis); Paenibacillus sp. [Hidaka 2005]
- 8.1 (phosphorolysis of maltose); Bacillus sp. AHU2001 [Gao 2019]

pH range:
- 3.5-8.5 (MalP activity range with substrate maltose); Lactobacillus acidophilus [Nakai 2009]
- 4.5-7.2 (about half-maximal activity at pH 4.5 and pH 7.2); Levilactobacillus brevis [Kamogawa 1973]
- 5-8 (more than 50% of maximal activity, phosphorolysis); Paenibacillus sp. [Hidaka 2005]
- 5-9 (pH 5.0: about 80% of maximal activity, pH 9.0: about 60% of maximal activity); Emticicia oligotrophica [Awad 2016]
- 5.5-7.5; Propionibacterium freudenreichii [Aisaka 1996]
- 5.5-8; Bacillus sp. (in: Bacteria) [Inoue 2001]
- 6-7 (more than 50% of maximal activity, glycosynthesis); Paenibacillus sp. [Hidaka 2005]
- 6-8.5 (pH 6.0: about 50% of maximal activity, pH 8.5: about 60% of maximal activity); Bacillus sp. AHU2001 [Gao 2019]

Temperature optimum:
- 30 °C (assay at); Levilactobacillus brevis, Fructilactobacillus sanfranciscensis [Tsumuraya 1990, Kamogawa 1973, de Kok 2011]
- 36 °C; Levilactobacillus brevis [Huwel 1997]
- 37 °C (assay at); Neisseria meningitidis, Bacillus subtilis [Fitting 1952, Li 2022]
- 39 °C (biosensor); Escherichia coli [Zhang 2008]
- 40 °C (assay at); Enterococcus hirae [Kino 2007]
- 40 °C (glycosynthesis); Paenibacillus sp. [Hidaka 2005]
- 45 °C; Emticicia oligotrophica [Awad 2016]
- 45 °C (phosphorolysis); Lactobacillus acidophilus [Nakai 2010]
- 45 °C (phosphorolysis of maltose); Bacillus sp. AHU2001 [Gao 2019]
- 45 °C (recombinant His-tagged MalP); Lactobacillus acidophilus [Nakai 2009]
- 50 °C; Propionibacterium freudenreichii [Aisaka 1996]
- 50 °C (phosphorolysis); Paenibacillus sp. [Hidaka 2005]
- 55 °C; Salisediminibacterium selenitireducens [Nihira 2012]
- 65 °C; Bacillus sp. (in: Bacteria) [Inoue 2001]

Temperature range:
- 20-75 °C (MalP activity range with substrate maltose); Lactobacillus acidophilus [Nakai 2009]
- 25-65 °C (25°C: about 45% of maximal activity, 65°C: about 90% of maximal activity); Emticicia oligotrophica [Awad 2016]
- 30-50 °C (30°C: about 50% of maximal activity, 50°C: about 50% of maximal activity); Bacillus sp. AHU2001 [Gao 2019]

pH stability:
- 4.5-10.4 (the residual activity is higher than 80% of the original activity at a pH range of 4.5-10.4 after the pH treatment at 4°C for 24 h); Bacillus sp. AHU2001 [Gao 2019]
- 5.4-7.2 (stable between); Levilactobacillus brevis [Kamogawa 1973]
- 5.5-10.5 (purified recombinant His-tagged enzyme, 4°C, 24 h, stable); Salisediminibacterium selenitireducens [Nihira 2012]
- 5.5-6 (15 min, 50°C, most stable in the pH-range 5.5-6.0); Paenibacillus sp. [Hidaka 2005]
- 5.5-7 (15 min, 50°C, retains 50% of the original activity in the pH-range 5.5-7.0); Paenibacillus sp. [Hidaka 2005]

Thermal stability:
- 20-90 °C (purified recombinant enzyme, thermostability profile, pH 6.2); Lactobacillus acidophilus [Nakai 2009]
- 35 °C (30 min stable); Levilactobacillus brevis [Kamogawa 1973]
- 40 °C (residual activity is higher than 80% of the original activity at temperatures below 40°C after the heat treatment at pH 8.0 for 15 min); Bacillus sp. AHU2001 [Gao 2019]
- 42 °C (t1/2: 30 min); Levilactobacillus brevis [Kamogawa 1973]
- 45 °C (15 min, purified recombinant enzyme, stable up to); Lactobacillus acidophilus [Nakai 2009]
- 46 °C (t1/2: 10 min); Levilactobacillus brevis [Kamogawa 1973]
- 50 °C (15 min, pH 7.0, stable up to); Paenibacillus sp. [Hidaka 2005]
- 50 °C (and above, inactivation); Levilactobacillus brevis [Kamogawa 1973]
- 50 °C (purified recombinant His-tagged enzyme, 15 min, stable); Salisediminibacterium selenitireducens [Nihira 2012]
- 55 °C (15 min, pH 7.0, 70% of the original activity is retained); Paenibacillus sp. [Hidaka 2005]
- 57 °C (15 min, purified recombinant enzyme, 50% remaining activity); Lactobacillus acidophilus [Nakai 2009]
- 65 °C (15 min, purified recombinant enzyme, 10% remaining activity); Lactobacillus acidophilus [Nakai 2009]
- 90 °C (15 min, inactivation); Lactobacillus acidophilus [Nakai 2009]
- 90 °C (purified recombinant enzyme, 15 min, inactivation); Lactobacillus acidophilus [Nakai 2010]

Stability:
- carbohydrates, polyhydroxy alcohols, polymers stabilize during freeze-drying; Levilactobacillus brevis [Huewel 1996]

Storage:
- -20°C, several months without loss of activity; Levilactobacillus brevis [Kamogawa 1973, Huewel 1996]
- 2°C, several months; Levilactobacillus brevis [Kamogawa 1973]
- 4°C, 10 mM phosphate, pH 6.5, up to 6 months with minimal losses; Levilactobacillus brevis [Huwel 1997]
- 4°C, purified recombinant His-tagged enzyme, 24 h, stable; Salisediminibacterium selenitireducens [Nihira 2012]

Crystal structure:
- in complex with phosphate; Levilactobacillus brevis [Egloff 2001]

Cloning:
- expression in Escherichia coli BL21 (DE3); Bacillus sp. AHU2001 [Gao 2019]
- expression of His-tagged wild-type and mutant enzymes in Escherichia coli strain BL21 (DE3); Lactobacillus acidophilus [Nakai 2010]
- expression of His6-tagged enzyme in Escherichia coli strain BL21(DE3); Salisediminibacterium selenitireducens [Nihira 2012]
- expression of the enzyme in a Saccharomyces cerevisiae knockout strain showing no maltose-transport activity and a very low residual maltase activity, co-expression with the MAL11 maltose-transporter gene and Lactococcus lactis beta-phosphoglucomutase; Fructilactobacillus sanfranciscensis [de Kok 2011]
- gene malP, DNA and amino acid sequence analysis, under the control of a transcriptional regulator MalR of the LacIGalR family, sequence comparison. Gene malP belongs to a gene cluster, which is involved in maltodextrin transport and metabolism, overview. Expression of His-tagged MalP in Escherichia coli strain BL21(DE3); Lactobacillus acidophilus [Nakai 2009]
- gene mdxK, a three-enzyme reaction module consisting of MP, betaphosphoglucomutase (beta-PGM), and PPGK is cloned into individual vectors for the stoichiometric conversion of maltose to glucose 6-phosphate, recombinant His-tagged enzyme expression in Escherichia coli strain BL21(DE3); Bacillus subtilis [Li 2022]
- overexpressed in Escherichia coli; Paenibacillus sp. [Hidaka 2005]
- recombinant expression in Escherichia coli; Escherichia coli [Zhang 2008]

Purification:
- partial; Levilactobacillus brevis [Tsumuraya 1990]
- recombinant His-tagged enzyme from Escherichia coli strain BL21(DE3) by nickel affinity chromatography; Bacillus subtilis [Li 2022]
- recombinant His-tagged MalP from Escherichia coli strain BL21(DE3) by nickel affinity chromatography; Lactobacillus acidophilus [Nakai 2009]
- recombinant His-tagged wild-type and mutant enzymes from Escherichia coli strain BL21 (DE3) by affinity chromatography and dialysis; Lactobacillus acidophilus [Nakai 2010]
- recombinant His6-tagged enzyme from Escherichia coli strain BL21(DE3) by affinity chromatography; Salisediminibacterium selenitireducens [Nihira 2012]

Application:
- analysis (usage of the enzyme for a conductometric specific phosphate biosensor, method development and evaluation, overview); Escherichia coli [Zhang 2008]
- biotechnology (enzyme based biosensor for phosphate); Levilactobacillus brevis [Huwel 1997, Huewel 1996]
- biotechnology (production of crystalline trehalose from maltose with immobilized enzyme); Plesiomonas sp. [Yoshida 1998]
- biotechnology (production of trehalose from starch in industrial scale); Plesiomonas sp. [Yoshida 1997]
- energy production (based on the synthetic in vitro synthetic enzymatic reaction module comprised of beta-phosphoglucomutase (beta-PGM or MP), and polyphosphate glucokinase (PPGK) for the stoichiometric conversion of each maltose molecule to two glucose 6-phosphate (G6P) molecules, two in vitro synthetic biosystems to produce bioelectricity and fructose 1,6-diphosphate (FDP), respectively, are constructed. The 14-enzyme biobattery achieves a Faraday efficiency of 96.4% and a maximal power density of 0.6mW/cm2, whereas the 5-enzyme in vitro FDP-producing biosystem yields 187.0 mM FDP from 50 g/l (139 mM) maltose by adopting a fed-batch substrate feeding strategy. Pathway for the generation of bioelectricity from maltose by a 14-enzyme in vitro synthetic biobattery, overview); Bacillus subtilis [Li 2022]
- synthesis (based on the synthetic in vitro synthetic enzymatic reaction module comprised of beta-phosphoglucomutase (beta-PGM or MP), and polyphosphate glucokinase (PPGK) for the stoichiometric conversion of each maltose molecule to two glucose 6-phosphate (G6P) molecules, two in vitro synthetic biosystems to produce bioelectricity and fructose 1,6-diphosphate (FDP), respectively, are constructed. The 14-enzyme biobattery achieves a Faraday efficiency of 96.4% and a maximal power density of 0.6 mW/cm2, whereas the 5-enzyme in vitro FDP-producing biosystem yields 187.0 mM FDP from 50 g/l (139 mM) maltose by adopting a fed-batch substrate feeding strategy. Pathway for the ATP-free synthesis of FDP from maltose by an in vitro synthetic biosystem, overview); Bacillus subtilis [Li 2022]
- synthesis (enzymatic synthesis of alpha-anomer-selective D-glucosides using maltose phosphorylase); Enterococcus hirae [Kino 2007]
- synthesis (simple expression and purification protocol and the use of maltose as an inexpensive starting material make this maltose phosphorylase from Emticicia oligotrophica a valuable biocatalyst for the synthesis of glucose-containing glycosides); Emticicia oligotrophica [Awad 2016]

Names used:
- MalP belongs to the glycoside hydrolase family 65, GH65; Lactobacillus acidophilus [Nakai 2009]
- Bsel2056; Salisediminibacterium selenitireducens [Nihira 2012]
- EoMP4038; Emticicia oligotrophica [Awad 2016]
- GH65 maltose phosphorylase; Lactobacillus acidophilus [Nakai 2009]
- inverting maltose phosphorylase; Salisediminibacterium selenitireducens [Nihira 2012]
- MalE; Bacillus sp. AHU2001 [Gao 2019]
- MalP; Lactobacillus acidophilus [Nakai 2009]
- mdxK; Bacillus subtilis [Li 2022]
- mpA; Paenibacillus sp. [Hidaka 2005]
- MPase; Enterococcus hirae [Kino 2007]

References:
[Huwel 1997] Huwel, S.; Haalck, L.; Conrath, N.; Spener, F. Maltose phosphorylase from Lactobacillus brevis: purification, characterization, and application in a biosensor for ortho-phosphate (1997), Enzyme Microb. Technol., 21, 413-420.
[Doudoroff 1961] Doudoroff, M. Disaccharide phosphorylases (1961), The Enzymes, 2nd. Ed. (Boyer, P. D. , Lardy, H. , Myrbäck, K. , eds. ), 5, 229-236.
[Fitting 1952] Fitting, C.; Doudoroff, M. Phosphorolysis of maltose by enzyme preparations from Neisseria meningiditis (1952), J. Biol. Chem., 199, 153-163.
[Tsumuraya 1990] Tsumuraya, Y.; Brewer, C.F.; Hehre, E.J. Substrate-induced activation of maltose phosphorylase: interaction with the anomeric hydroxyl group of alpha-maltose and alpha-D-glucose controls the enzymes glucosyltransferase activity (1990), Arch. Biochem. Biophys., 281, 58-65.
[Kamogawa 1973] Kamogawa, A.; Yokobayashi, K.; Fukui, T. Purification and properties of maltose phosphorylase from Lactobacillus brevis (1973), Agric. Biol. Chem., 37, 2813-2819.
[Inoue 2002] Inoue, Y.; Yasutake, N.; Oshima, Y.; Yamamoto, Y.; Tomita, T.; Miyoshi, S.; Yatake, T. Cloning of the maltose phosphorylase gene from Bacillus sp. strain RK-1 and efficient production of the cloned gene and the trehalose phosphorylase gene from Bacillus stearothermophilus SK-1 in Bacillus subtilis (2002), Biosci. Biotechnol. Biochem., 66, 2594-2599.
[Inoue 2001] Inoue, Y.; Ishii, K.; Tomita, T.; Fukui, F. Purification and characterization of maltose phosphorylase from Bacillus sp. RK-1 (2001), Biosci. Biotechnol. Biochem., 65, 2644-2649.
[Huewel 1996] Huewel, S.; Haalck, L.; Conrath, N.; Spener, F. Production and stabilization of pure maltose phosphorylase from Lactobacillus brevis for sensing inorganic phosphate (1996), Ann. N. Y. Acad. Sci., 799, 701-706.
[Egloff 2001] Egloff, M.P.; Uppenberg, J.; Haalck, L.; van Tilbeurgh, H. Crystal structure of maltose phosphorylase from Lactobacillus brevis. Unexpected evolutionary relationship with glucoamylases (2001), Structure, 9, 689-697.
[Aisaka 1996] Aisaka, K.; Masuda, T.; Chikamune, T. Properties of maltose phosphorylase from Propionibacterium freudenreichii (1996), J. Ferment. Bioeng., 82, 171-173.
[Yoshida 1997] Yoshida, M.; Nakamura, N.; Horikoshi, K. Production of trehalose from starch by maltose phosphorylase and trehalose phosphorylase from a strain of Plesiomonas (1997), Starch Staerke, 49, 21-26.
[Yoshida 1998] Yoshida, M.; Nakamura, N.; Horikoshi, K. Production of trehalose by a dual enzyme system of immobilized maltose phosphorylase and trehalose phosphorylase (1998), Enzyme Microb. Technol., 22, 71-75.
[Hidaka 2005] Hidaka, Y.; Hatada, Y.; Akita, M.; Yoshida, M.; Nakamura, N.; Takada, M.; Nakakuki, T.; Ito, S.; Horikoshi, K. Maltose phosphorylase from a deep-sea Paenibacillus sp.: Enzymatic properties and nucleotide and amino-acid sequences (2005), Enzyme Microb. Technol., 37, 185-194.
[Zhang 2008] Zhang, Z.; Jaffrezic-Renault, N.; Bessueille, F.; Leonard, D.; Xia, S.; Wang, X.; Chen, L.; Zhao, J. Development of a conductometric phosphate biosensor based on tri-layer maltose phosphorylase composite films (2008), Anal. Chim. Acta, 615, 73-79.
[Kino 2007] Kino, K.; Shimizu, Y.; Kuratsu, S.; Kirimura, K. Enzymatic synthesis of alpha-anomer-selective D-glucosides using maltose phosphorylase (2007), Biosci. Biotechnol. Biochem., 71, 1598-1600.
[Nakai 2009] Nakai, H.; Baumann, M.J.; Petersen, B.O.; Westphal, Y.; Schols, H.; Dilokpimol, A.; Hachem, M.A.; Lahtinen, S.J.; Duus, J.O.; Svensson, B. The maltodextrin transport system and metabolism in Lactobacillus acidophilus NCFM and production of novel alpha-glucosides through reverse phosphorolysis by maltose phosphorylase (2009), FEBS J., 276, 7353-7365.
[Nihira 2012] Nihira, T.; Saito, Y.; Kitaoka, M.; Otsubo, K.; Nakai, H. Identification of Bacillus selenitireducens MLS10 maltose phosphorylase possessing synthetic ability for branched alpha-D-glucosyl trisaccharides (2012), Carbohydr. Res., 360, 25-30.
[de Kok 2011] de Kok, S.; Yilmaz, D.; Suir, E.; Pronk, J.; Daran, J.; van Maris, A. Increasing free-energy (ATP) conservation in maltose-grown Saccharomyces cerevisiae by expression of a heterologous maltose phosphorylase (2011), Metab. Eng., 13, 518-526.
[Nakai 2010] Nakai, H.; Petersen, B.O.; Westphal, Y.; Dilokpimol, A.; Abou Hachem, M.; Duus, J.?.; Schols, H.A.; Svensson, B. Rational engineering of Lactobacillus acidophilus NCFM maltose phosphorylase into either trehalose or kojibiose dual specificity phosphorylase (2010), Protein Eng. Des. Sel., 23, 781-787.
[Gao 2019] Gao, Y.; Saburi, W.; Taguchi, Y.; Mori, H. Biochemical characteristics of maltose phosphorylase MalE from Bacillus sp. AHU2001 and chemoenzymatic synthesis of oligosaccharides by the enzyme (2019), Biosci. Biotechnol. Biochem., 83, 2097-2109 .
[Awad 2016] Awad, F.; Kulinich, A.; Yao, M.; Duan, X.; Cai, Z.; Gu, B.; Liu, L.; Voglmeir, J. Enzymatic glycosylation of indoxyglycosides catalyzed by a novel maltose phosphorylase from Emticicia oligotrophica (2016), J. Carbohydr. Chem., 35, 301-314 .
[Li 2022] Li, G.; Wei, X.; Wu, R.; Zhou, W.; Li, Y.; Zhu, Z.; You, C. Stoichiometric conversion of maltose for biomanufacturing by in vitro synthetic enzymatic biosystems (2022), Biodes. Res., 2022, 9806749.